Organism: Methanosphaera stadtmanae (strain ATCC 43021 / DSM 3091 / JCM 11832 / MCB-3)

Sub-pathway: 5-amino-1-(5-phospho-D-ribosyl)imidazole from N(2)-formyl-N(1)-(5-phospho-D-ribosyl)glycinamide
Step 1 of 2: Phosphoribosylformylglycinamidine synthase subunit PurL, gene purL (Msp_1467), UniProt Q2NEB6, EC 6.3.5.3
  N(2)-formyl-N(1)-(5-phospho-beta-D-ribosyl)glycinamide + L-glutamine + ATP + H2O = 2-formamido-N(1)-(5-O-phospho-beta-D-ribosyl)acetamidine + L-glutamate + ADP + phosphate + H(+) [RHEA:17129]
  Location: Cytoplasm
  Evidence for the pathway: by sequence model
Step 1 of 2: Phosphoribosylformylglycinamidine synthase subunit PurQ, gene purQ (Msp_1193), UniProt Q2NF29, EC 6.3.5.3, 3.5.1.2
  N(2)-formyl-N(1)-(5-phospho-beta-D-ribosyl)glycinamide + L-glutamine + ATP + H2O = 2-formamido-N(1)-(5-O-phospho-beta-D-ribosyl)acetamidine + L-glutamate + ADP + phosphate + H(+) [RHEA:17129]
  L-glutamine + H2O = L-glutamate + NH4(+) [RHEA:15889]
  Location: Cytoplasm
  Function: Part of the phosphoribosylformylglycinamidine synthase complex involved in the purines biosynthetic pathway. Catalyzes the ATP-dependent conversion of formylglycinamide ribonucleotide (FGAR) and glutamine to yield formylglycinamidine ribonucleotide (FGAM) and glutamate. The FGAM synthase complex is composed of three subunits. PurQ produces an ammonia molecule by converting glutamine to glutamate. PurL transfers the ammonia molecule to FGAR to form FGAM in an ATP-dependent manner. PurS interacts with PurQ and PurL and is thought to assist in the transfer of the ammonia molecule from PurQ to PurL.
  Evidence for the pathway: by sequence model

Sub-pathway: 5-formamido-1-(5-phospho-D-ribosyl)imidazole-4-carboxamide from 5-amino-1-(5-phospho-D-ribosyl)imidazole-4-carboxamide (formate route)
Step 1 of 1: 5-formaminoimidazole-4-carboxamide-1-(beta)-D-ribofuranosyl 5'-monophosphate synthetase, gene purP (Msp_0240), UniProt Q2NHH7, EC 6.3.4.23
  5-amino-1-(5-phospho-beta-D-ribosyl)imidazole-4-carboxamide + formate + ATP = 5-formamido-1-(5-phospho-D-ribosyl)imidazole-4-carboxamide + ADP + phosphate [RHEA:24836]
  Cofactors: Mg(2+), Mn(2+)
  Function: Catalyzes the ATP- and formate-dependent formylation of 5-aminoimidazole-4-carboxamide-1-beta-d-ribofuranosyl 5'-monophosphate (AICAR) to 5-formaminoimidazole-4-carboxamide-1-beta-d-ribofuranosyl 5'-monophosphate (FAICAR) in the absence of folates.
  Evidence for the pathway: by sequence model

Sub-pathway: IMP from 5-formamido-1-(5-phospho-D-ribosyl)imidazole-4-carboxamide
Step 1 of 1: IMP cyclohydrolase, gene purO (Msp_1398), UniProt Q2NEI3, EC 3.5.4.10
  IMP + H2O = 5-formamido-1-(5-phospho-D-ribosyl)imidazole-4-carboxamide [RHEA:18445]
  Evidence for the pathway: by sequence model

Sub-pathway: N(1)-(5-phospho-D-ribosyl)glycinamide from 5-phospho-alpha-D-ribose 1-diphosphate
Step 2 of 2: Phosphoribosylamine--glycine ligase, gene purD (Msp_0030), UniProt Q2NI86, EC 6.3.4.13
  5-phospho-beta-D-ribosylamine + glycine + ATP = N(1)-(5-phospho-beta-D-ribosyl)glycinamide + ADP + phosphate + H(+) [RHEA:17453]
  Cofactors: Mg(2+), Mn(2+)
  Evidence for the pathway: by sequence model

Pathway: IMP biosynthesis via de novo pathway (purine metabolism) in Methanosphaera stadtmanae (strain ATCC 43021 / DSM 3091 / JCM 11832 / MCB-3).
